IL12RB2: pathway-derived functional interactions
Reactome functional interaction network. Organism: Homo sapiens.

- IL12RB2 acts on [activation, same complex, same reaction, shared input] JAK2.
- IL12RB2 acts on [activation, same complex, shared input] STAT1, STAT3, STAT4.
- IL12RB2 acts on [activation] LCK, NFKB2, RELB, STAT5A, STAT6.
- IL12RB2 acts on [catalysis] IRS1, IRS2, PIK3CB, SHC1, SLA2, SOS1, SOS2.
- IL12RB2 inhibits (-) and is acted on by [activation, inhibition, same reaction] CD247, CD3D, CD3E, CD3G, TRAV3, TRB.
- IL12RB2 inhibits (-) and is acted on by [activation, inhibition] B2M, CD8A, CD8B, HLA-A.
- IL12RB2 is acted on by [activation] IL1B, NOS2.
- IL12RB2 is functionally linked, without direction, to [same complex, same reaction, shared input] EBI3, IL27RA, IL2RA, IL6ST, TYK2.
- IL12RB2 is functionally linked, without direction, to [same complex, shared input] CXCL8, CXCR1, IL10RA, IL11RA, IL12A, IL12RB1, IL13RA1, IL13RA2, IL15, IL20RA, IL21, IL23A, IL3RA, IL4R, IL5RA, JAK1, SOCS1, SPHK2.
- IL12RB2 is functionally linked, without direction, to [same reaction] CD4, HLA-DRA, HLA-DRB1, HLX, IFNG, IL18, IL18R1, IL18RAP, IL2, IL27, IL2RB, IL2RG, MAPK14, MTOR, RIPK2.
- IL12RB2 is inhibited by (-) [inhibition, same complex, shared input] IL12B.
- IL12RB2 is inhibited by (-) [inhibition] IL4.